MNXR163336: Pcholpf181182tg

Reaction: Phosphatidyl choline(plasmodium,C18:1,C18:2) (MNXM1093831) [side 1] = Phosphatidyl choline(plasmodium,C18:1,C18:2) (MNXM1093831) [side 2]
Mass and charge balanced. Transport between compartments.
Compounds:
- Phosphatidyl choline(plasmodium,C18:1,C18:2) (MNXM1093831; biggM:pchol_pf_18_1_18_2)

The same reaction in each source database:
- BiGG pchol_pf_18_1_18_2tg (Pcholpf181182tg): Phosphatidyl choline(plasmodium,C18:1,C18:2) [Golgi] = Phosphatidyl choline(plasmodium,C18:1,C18:2) [cytosol]
